Kinetic measurements of one enzymatic reaction
Enterococcus hirae: K+-transporting ATPase (EC 7.2.2.6). Source: The vanadate-sensitive ATPase of Streptococcus faecalis pumps potassium in a reconstituted system (PMID 2936740).
  - forward direction; pH 7.6, 25 °C; Vmax 1.667e-06 mol s^-1 g^-1, concentration(ATP) 0.0005 M, Hill coefficient(K+) 0.9, Km(K+) 0.0014 M
  - forward direction; pH 7.6, 25 °C; Vmax 6.667e-06 mol s^-1 g^-1, Km(ATP) 6e-05 M
Enterococcus hirae: K+-transporting ATPase (EC 7.2.2.6). Source: Arginine modification with butanedione inhibits the potassium ATPase of Streptococcus faecalis (PMID 2949744).
  - forward direction; rate law Michaelis-Menten; pH 7.5, 37 °C; Vmax 3.333e-05 mol s^-1 g^-1, Km(ATP) 0.0001 M, concentration(ATP) 2e-05 to 0.0015 M
  - forward direction; inhibited by Dimethylglyoxal; rate law Inhibition; pH 7.5, 37 °C; concentration(ATP) 2e-05 to 0.0015 M, Km(ATP) 0.0001 M, concentration(Dimethylglyoxal) 0.001 M, Vmax 1.583e-05 mol s^-1 g^-1
Enterococcus hirae: K+-transporting ATPase (EC 7.2.2.6). Source: Increased membrane ATPase and K +  transport rates in Streptococcus faecalis induced by K +  restriction during growth (PMID 4334334).
  - forward direction; pH 7.5, 38 °C; concentration(ATP) 0 to 0.0025 M, Km(ATP) 0.00066 M
  - forward direction; pH 7.5, 38 °C; Km(ATP) 0.00074 M, concentration(ATP) 0 to 0.0025 M
Enterococcus hirae: K+-transporting ATPase (EC 7.2.2.6). Source: Purification of a putative K+-ATPase from Streptococcus faecalis (PMID 6134723).
  - forward direction; rate law Michaelis-Menten; pH 7.5, 37 °C; Vmax 0.0009 M s^-1, concentration(K+) 0.01 M, concentration(ATP) 2e-05 to 0.002 M, Km(ATP) 6e-05 M
  - forward direction; inhibited by ortho-Vanadate
Enterococcus hirae: K+-transporting ATPase (EC 7.2.2.6), kdpB (Q8KU73). Source: Purification of the ATPase of Streptococcus faecalis (PMID 2852757).
  - forward direction; pH 7.5, 37 °C; concentration(ATP) 0 to 0.00098 M, Km(ATP) 6e-05 M, Vmax 3.333e-05 mol s^-1 g^-1
  - forward direction; inhibited by Vanadate

Reaction: K+ + H2O + ATP <-> K+ + Phosphate + ADP (SABIO-RK)